# GDP-L-fucose + nLc6Cer <=> GDP + III3Fuc-nLc6Cer
KEGG reaction R06230

Equation
GDP-L-fucose + nLc6Cer <=> GDP + III3Fuc-nLc6Cer

Pathways
Glycosphingolipid biosynthesis - lacto and neolacto series (map00601)

Enzymes
4-galactosyl-N-acetylglucosaminide 3-alpha-L-fucosyltransferase (EC 2.4.1.152)
3-galactosyl-N-acetylglucosaminide 4-alpha-L-fucosyltransferase (EC 2.4.1.65)
(EC 2.4.1.-)

Orthologs
galactoside 3(4)-fucosyltransferase 3 (FUT3, K00716): human FUT3
4-galactosyl-N-acetylglucosaminide 3-alpha-L-fucosyltransferase (FUT9, K03663): human FUT9
galactoside alpha-1,3-fucosyltransferase 4 (FUT4, K07632): human FUT4
galactoside alpha-1,3-fucosyltransferase 5 (FUT5, K07633): human FUT5
galactoside alpha-1,3-fucosyltransferase 6 (FUT6, K07634): human FUT6
